One subsystem of OptFlux repository model iCyj826, a genome-scale metabolic model of an organism that the file does not name: 59 reactions and 37 genes.
The model file names no subsystems; reactions are grouped by the subsystem or pathway that their identifiers have in BiGG, VMH, KEGG or MetaCyc, so a group may be only a fragment of its pathway.

reaction | equation | compartment | EC | gene rule | PMID
ATP:nucleoside-diphosphate phosphatransferase | ATP + UDP ⇌ ADP + UTP | cytosol | 2.7.4.6 | Cyan7822_1362 | -
UTP:ammonia ligase(ADP-forming) | NH3 + ATP + UTP → 2 H+ + ADP + Phosphate + CTP | cytosol | 6.3.4.2 | Cyan7822_5136 | -
CTP phosphohydrolase | H2O + CTP → H+ + Phosphate + CDP | cytosol | 3.6.1.15 | Cyan7822_3587 | -
ATP:CMP phosphotransferase | ATP + CMP ⇌ ADP + CDP | cytosol | 2.7.4.14 | Cyan7822_5599 | -
ATP:nucleoside-diphosphate phosphatransferase | ATP + CDP ⇌ ADP + CTP | cytosol | 2.7.4.6 | Cyan7822_1362 | -
CTP pyrophosphohydrolase | H2O + CTP → H+ + PPi + CMP | cytosol | 3.6.1.-, 3.6.1.65, 3.6.1.8 | Cyan7822_3000 | -
2'-Deoxycytidine diphosphate:oxidized-thioredoxin 2'-oxidoreductase | trdrd + CDP → H2O + trdox + dCDP | cytosol | 1.17.4.1 | Cyan7822_1445 and Cyan7822_1447 | -
ATP:CMP phosphotransferase | ATP + dCMP ⇌ ADP + dCDP | cytosol | 2.7.4.14 | Cyan7822_5599 | -
ATP:nucleoside-diphosphate phosphatransferase | ATP + dCDP ⇌ ADP + dCTP | cytosol | 2.7.4.6 | Cyan7822_1362 | -
dCTP nucleotidohydrolase | H2O + dCTP → H+ + PPi + dCMP | cytosol | 3.6.1.12 | Cyan7822_3000 | -
dCMP aminohydrolase | H2O + H+ + dCMP → NH3 + dUMP | cytosol | 3.5.4.12 | Cyan7822_4907 | -
ATP:dTMP phosphotransferase | ATP + dUMP ⇌ ADP + dUDP | cytosol | 2.7.4.4 | Cyan7822_1037 | -
ATP:nucleoside-diphosphate phosphatransferase | ATP + dUDP ⇌ ADP + dUTP | cytosol | 2.7.4.6 | Cyan7822_1362 | -
dUTP nucleotidohydrolase | H2O + dUTP → H+ + PPi + dUMP | cytosol | 3.6.1.23 | Cyan7822_1035 or Cyan7822_3000 | -
5,10-Methylenetetrahydrofolate:dUMP C-methyltransferase | 5-10-Methylenetetrahydrofolate + dUMP → Dihydrofolate + dTMP | cytosol | 2.1.1.45 | Cyan7822_1036 | -
5'-nucleotidase (dTMP) | H2O + dTMP → H+ + Phosphate + Thymidine | cytosol | 3.1.3.5 | (Cyan7822_2183 or Cyan7822_2288) and (Cyan7822_3744) | -
ATP:dTMP phosphotransferase | ATP + dTMP ⇌ ADP + dTDP | cytosol | 2.7.4.9 | Cyan7822_1037 | -
ATP:nucleoside-diphosphate phosphatransferase | ATP + dTDP ⇌ ADP + TTP | cytosol | 2.7.4.6 | Cyan7822_1362 | -
dTTP:cytidine 5'-phosphotransferase | TTP + Cytidine → CMP + dTDP | cytosol | 2.7.1.48 | Cyan7822_4085 | -
dTTP:uridine 5'-phosphotransferase | TTP + Uridine → UMP + dTDP | cytosol | 2.7.1.48 | Cyan7822_4085 | -
ATP:nucleoside-phosphate phosphotransferase | ATP + UMP ⇌ ADP + UDP | cytosol | 2.7.4.14, 2.7.4.22 | Cyan7822_2342 or Cyan7822_5599 | -
5'-nucleotidase (UMP) | H2O + UMP → H+ + Phosphate + Uridine | cytosol | 3.1.3.5 | (Cyan7822_2183 or Cyan7822_2288) and (Cyan7822_3744) | -
Uridine:orthophosphate ribosyltransferase | H+ + Phosphate + Uridine ⇌ Uracil + Ribose 1-phosphate | cytosol | 2.4.2.3 | Cyan7822_2427 | -
UMP:pyrophosphate phosphoribosyltransferase | PRPP + Uracil → PPi + UMP | cytosol | 2.4.2.9 | (Cyan7822_1711) or (Cyan7822_0432) | -
Uracil hydro-lyase (adding D-ribose 5-phosphate) | ribose-5-phosphate + Uracil → H2O + Pseudouridine 5'-phosphate | cytosol | 4.2.1.70 | Cyan7822_2658 or Cyan7822_4215 | -
dUTP:uridine 5'-phosphotransferase | Uridine + dUTP → UMP + dUDP | cytosol | 2.7.1.48 | Cyan7822_4085 | -
dCTP:uridine 5'-phosphotransferase | Uridine + dCTP → UMP + dCDP | cytosol | 2.7.1.48 | Cyan7822_4085 | -
dGTP:uridine 5'-phosphotransferase | Uridine + dGTP → UMP + dGDP | cytosol | 2.7.1.48 | Cyan7822_4085 | -
dATP:uridine 5'-phosphotransferase | Uridine + dATP → UMP + dADP | cytosol | 2.7.1.48 | Cyan7822_4085 | -
ITP:uridine 5'-phosphotransferase | Uridine + ITP → UMP + IDP | cytosol | 2.7.1.48 | Cyan7822_4085 | -
UTP:uridine 5'-phosphotransferase | UTP + Uridine → UDP + UMP | cytosol | 2.7.1.48 | Cyan7822_4085 | -
GTP:uridine 5'-phosphotransferase | GTP + Uridine → GDP + UMP | cytosol | 2.7.1.48 | Cyan7822_4085 | -
ATP:uridine 5'-phosphotransferase | ATP + Uridine → ADP + UMP | cytosol | 2.7.1.48 | Cyan7822_4085 | -
5'-nucleotidase (dUMP) | H2O + dUMP → H+ + Phosphate + Deoxyuridine | cytosol | 3.1.3.5 | (Cyan7822_2183 or Cyan7822_2288) and (Cyan7822_3744) | -
dUTP:cytidine 5'-phosphotransferase | Cytidine + dUTP → CMP + dUDP | cytosol | 2.7.1.48 | Cyan7822_4085 | -
5'-nucleotidase (dCMP) | H2O + dCMP → H+ + Phosphate + Deoxycytidine | cytosol | 3.1.3.5 | (Cyan7822_2183 or Cyan7822_2288) and (Cyan7822_3744) | -
Deoxycytidine aminohydrolase | H2O + H+ + Deoxycytidine → NH3 + Deoxyuridine | cytosol | 3.5.4.5 | Cyan7822_0610 | -
dCTP:cytidine 5'-phosphotransferase | Cytidine + dCTP → CMP + dCDP | cytosol | 2.7.1.48 | Cyan7822_4085 | -
TRDR | H+ + NADPH + trdox → NADP + trdrd | cytosol | 1.8.1.9 | Cyan7822_1813 or Cyan7822_6003 | -
2'-Deoxyuridine 5'-diphosphate:oxidized-thioredoxin | UDP + trdrd → H2O + trdox + dUDP | cytosol | 1.17.4.1 | Cyan7822_1445 and Cyan7822_1447 | -
UTP:ammonia ligase(ADP-forming) | H2O + ATP + L-Glutamine + UTP → L-Glutamate + 2 H+ + ADP + Phosphate + CTP | cytosol | 6.3.4.2 | Cyan7822_5136 | -
Uridine triphosphate pyrophosphohydrolase | H2O + UTP → H+ + PPi + UMP | cytosol | 3.6.1.19 | Cyan7822_3000 | -
UTP:cytidine 5'-phosphotransferase | UTP + Cytidine → UDP + CMP | cytosol | 2.7.1.48 | Cyan7822_4085 | -
5'-nucleotidase (CMP) | H2O + CMP → H+ + Phosphate + Cytidine | cytosol | 3.1.3.5 | (Cyan7822_2183 or Cyan7822_2288) and (Cyan7822_3744) | -
Cytidine aminohydrolase | H2O + H+ + Cytidine → NH3 + Uridine | cytosol | 3.5.4.5 | Cyan7822_0610 | -
dGTP:cytidine 5'-phosphotransferase | Cytidine + dGTP → CMP + dGDP | cytosol | 2.7.1.48 | Cyan7822_4085 | -
dATP:cytidine 5'-phosphotransferase | Cytidine + dATP → CMP + dADP | cytosol | 2.7.1.48 | Cyan7822_4085 | -
ITP:cytidine 5'-phosphotransferase | Cytidine + ITP → CMP + IDP | cytosol | 2.7.1.48 | Cyan7822_4085 | -
GTP:cytidine 5'-phosphotransferase | GTP + Cytidine → GDP + CMP | cytosol | 2.7.1.48 | Cyan7822_4085 | -
ATP:cytidine 5'-phosphotransferase | ATP + Cytidine → ADP + CMP | cytosol | 2.7.1.48 | Cyan7822_4085 | -
Carbon-dioxide:L-glutamine amido-ligase (ADP-forming, | H2O + 2 ATP + L-Glutamine + H2CO3 → L-Glutamate + H+ + 2 ADP + Phosphate + Carbamoylphosphate | cytosol | 6.3.5.5 | Cyan7822_3179 and Cyan7822_0772 | -
Carbamoyl-phosphate:L-aspartate carbamoyltransferase | L-Aspartate + Carbamoylphosphate → H+ + Phosphate + N-Carbamoyl-L-aspartate | cytosol | 2.1.3.2 | Cyan7822_0834 | -
(S)-Dihydroorotate amidohydrolase | H2O + S-Dihydroorotate ⇌ H+ + N-Carbamoyl-L-aspartate | cytosol | 3.5.2.3 | Cyan7822_1490 or Cyan7822_4137 | -
Orotidine-5'-phosphate carboxy-lyase | H+ + Orotidylic acid → CO2 + UMP | cytosol | 4.1.1.23 | Cyan7822_2464 or Cyan7822_5251 | -
5-Methylcytosine aminohydrolase | H2O + H+ + 5-Methylcytosine ⇌ NH3 + Thymine | cytosol | 3.5.4.1 | Cyan7822_4930 or Cyan7822_1898 | -
(S)-Dihydroorotate:oxygen oxidoreductase | O2 + S-Dihydroorotate → H2O2 + Orotate | cytosol | 1.3.3.1 | Cyan7822_3034 or Cyan7822_5375 | -
Orotidine-5'-phosphate:pyrophosphate phosphoribosyltransferase | PPi + Orotidylic acid ⇌ PRPP + Orotate | cytosol | 2.4.2.10 | Cyan7822_5251 or Cyan7822_4928 | -
Cytidine-5'-monophosphate phosphoribo(deoxyribo)hydrolase | H2O + CMP ⇌ Cytosine + ribose-5-phosphate | cytosol | 3.2.2.10 | Cyan7822_5450 | -
Cytosine aminohydrolase | H2O + H+ + Cytosine → NH3 + Uracil | cytosol | 3.5.4.1 | Cyan7822_1898 or Cyan7822_4930 | -

Genes: Cyan7822_1813, Cyan7822_6003, Cyan7822_1362, Cyan7822_2342, Cyan7822_5599, Cyan7822_2183, Cyan7822_2288, Cyan7822_3744, Cyan7822_3587, Cyan7822_5136, Cyan7822_3179, Cyan7822_0772, Cyan7822_2464, Cyan7822_5251, Cyan7822_1711, Cyan7822_0432, Cyan7822_1898, Cyan7822_4930, Cyan7822_2658, Cyan7822_4215, Cyan7822_0834, Cyan7822_4907, Cyan7822_3034, Cyan7822_5375, Cyan7822_4928, Cyan7822_1490, Cyan7822_4137, Cyan7822_1037, Cyan7822_1035, Cyan7822_3000, Cyan7822_1036, Cyan7822_1445, Cyan7822_1447, Cyan7822_5450, Cyan7822_0610, Cyan7822_2427, Cyan7822_4085

Subsystem: Pyrimidine metabolism